ModelSEED model template for Gram-negative bacteria, version 7. Each reaction is followed by the functional roles that bring it into a model.

H2O + Methanamine => NH3 + Formaldehyde + 2 H+ (rxn00431; conditional)
  requires: Methylamine dehydrogenase heavy chain precursor (EC 1.4.99.3) OR Methylamine dehydrogenase light chain precursor (EC 1.4.99.3)
Pyrroloquinoline-quinone + Methanol => Formaldehyde + PQQH2 (rxn00847; conditional)
  requires: Methanol dehydrogenase large subunit protein (EC 1.1.99.8)
Acetyl-CoA + Maltose => CoA + Acetyl-maltose (rxn01133; conditional)
  requires: Maltose O-acetyltransferase (EC 2.3.1.79)
H+ + Tartrate => CO2 + Glycerate (rxn01285; conditional)
  requires: 4-oxalocrotonate decarboxylase (EC 4.1.1.77)
Isopentenyldiphosphate + Farnesyldiphosphate => PPi + H+ + trans,trans,cis-Geranylgeranyl diphosphate (rxn03843; conditional)
  requires: Undecaprenyl diphosphate synthase (EC 2.5.1.31)
4-methyl-3-hydroxy-hexanoyl-ACP <=> H2O + 4-methyl-trans-hex-2-enoyl-ACP (rxn05361; conditional)
  requires: (3R)-hydroxymyristoyl-[acyl carrier protein] dehydratase (EC 4.2.1.-) OR 3-hydroxyacyl-[acyl-carrier-protein] dehydratase, FabA form (EC 4.2.1.59) OR 3-hydroxyacyl-[acyl-carrier-protein] dehydratase, FabZ form (EC 4.2.1.59)
6-methyl-3-hydroxy-octanoyl-ACP <=> H2O + 6-methyl-trans-oct-2-enoyl-ACP (rxn05365; conditional)
  requires: (3R)-hydroxymyristoyl-[acyl carrier protein] dehydratase (EC 4.2.1.-) OR 3-hydroxyacyl-[acyl-carrier-protein] dehydratase, FabA form (EC 4.2.1.59)
8-methyl-3-hydroxy-decanoyl-ACP <=> H2O + 8-methyl-trans-dec-2-enoyl-ACP (rxn05369; conditional)
  requires: (3R)-hydroxymyristoyl-[acyl carrier protein] dehydratase (EC 4.2.1.-) OR 3-hydroxyacyl-[acyl-carrier-protein] dehydratase, FabA form (EC 4.2.1.59)
10-methyl-3-hydroxy-dodecanoyl-ACP <=> H2O + 10-methyl-trans-dodec-2-enoyl-ACP (rxn05373; conditional)
  requires: (3R)-hydroxymyristoyl-[acyl carrier protein] dehydratase (EC 4.2.1.-) OR 3-hydroxyacyl-[acyl-carrier-protein] dehydratase, FabA form (EC 4.2.1.59) OR 3-hydroxyacyl-[acyl-carrier-protein] dehydratase, FabZ form (EC 4.2.1.59)
12-methyl-3-hydroxy-tetra-decanoyl-ACP <=> H2O + 12-methyl-trans-tetra-dec-2-enoyl-ACP (rxn05377; conditional)
  requires: (3R)-hydroxymyristoyl-[acyl carrier protein] dehydratase (EC 4.2.1.-) OR 3-hydroxyacyl-[acyl-carrier-protein] dehydratase, FabA form (EC 4.2.1.59)
14-methyl-3-hydroxy-hexa-decanoyl-ACP <=> H2O + 14-methyl-trans-hexa-dec-2-enoyl-ACP (rxn05381; conditional)
  requires: (3R)-hydroxymyristoyl-[acyl carrier protein] dehydratase (EC 4.2.1.-) OR 3-hydroxyacyl-[acyl-carrier-protein] dehydratase, FabA form (EC 4.2.1.59) OR 3-hydroxyacyl-[acyl-carrier-protein] dehydratase, FabZ form (EC 4.2.1.59)
5-methyl-3-hydroxy-hexanoyl-ACP <=> H2O + 5-methyl-trans-hex-2-enoyl-ACP (rxn05386; conditional)
  requires: (3R)-hydroxymyristoyl-[acyl carrier protein] dehydratase (EC 4.2.1.-) OR 3-hydroxyacyl-[acyl-carrier-protein] dehydratase, FabA form (EC 4.2.1.59) OR 3-hydroxyacyl-[acyl-carrier-protein] dehydratase, FabZ form (EC 4.2.1.59)
7-methyl-3-hydroxy-octanoyl-ACP <=> H2O + 7-methyl-trans-oct-2-enoyl-ACP (rxn05390; conditional)
  requires: (3R)-hydroxymyristoyl-[acyl carrier protein] dehydratase (EC 4.2.1.-) OR 3-hydroxyacyl-[acyl-carrier-protein] dehydratase, FabA form (EC 4.2.1.59) OR 3-hydroxyacyl-[acyl-carrier-protein] dehydratase, FabZ form (EC 4.2.1.59)
9-methyl-3-hydroxy-decanoyl-ACP <=> H2O + 9-methyl-trans-dec-2-enoyl-ACP (rxn05394; conditional)
  requires: (3R)-hydroxymyristoyl-[acyl carrier protein] dehydratase (EC 4.2.1.-) OR 3-hydroxyacyl-[acyl-carrier-protein] dehydratase, FabA form (EC 4.2.1.59)
11-methyl-3-hydroxy-dodecanoyl-ACP <=> H2O + 11-methyl-trans-dodec-2-enoyl-ACP (rxn05398; conditional)
  requires: (3R)-hydroxymyristoyl-[acyl carrier protein] dehydratase (EC 4.2.1.-) OR 3-hydroxyacyl-[acyl-carrier-protein] dehydratase, FabA form (EC 4.2.1.59) OR 3-hydroxyacyl-[acyl-carrier-protein] dehydratase, FabZ form (EC 4.2.1.59)
13-methyl-3-hydroxy-tetra-decanoyl-ACP <=> H2O + 13-methyl-trans-tetra-dec-2-enoyl-ACP (rxn05402; conditional)
  requires: (3R)-hydroxymyristoyl-[acyl carrier protein] dehydratase (EC 4.2.1.-) OR 3-hydroxyacyl-[acyl-carrier-protein] dehydratase, FabA form (EC 4.2.1.59)
15-methyl-3-hydroxy-hexa-decanoyl-ACP <=> H2O + 15-methyl-trans-hexa-dec-2-enoyl-ACP (rxn05406; conditional)
  requires: (3R)-hydroxymyristoyl-[acyl carrier protein] dehydratase (EC 4.2.1.-) OR 3-hydroxyacyl-[acyl-carrier-protein] dehydratase, FabA form (EC 4.2.1.59) OR 3-hydroxyacyl-[acyl-carrier-protein] dehydratase, FabZ form (EC 4.2.1.59)
4-methyl-3-hydroxy-pentanoyl-ACP <=> H2O + 4-methyl-trans-pent-2-enoyl-ACP (rxn05411; conditional)
  requires: (3R)-hydroxymyristoyl-[acyl carrier protein] dehydratase (EC 4.2.1.-)
6-methyl-3-hydroxy-heptanoyl-ACP <=> H2O + 6-methyl-trans-hept-2-enoyl-ACP (rxn05415; conditional)
  requires: (3R)-hydroxymyristoyl-[acyl carrier protein] dehydratase (EC 4.2.1.-)
8-methyl-3-hydroxy-nonanoyl-ACP <=> H2O + 8-methyl-trans-non-2-enoyl-ACP (rxn05419; conditional)
  requires: (3R)-hydroxymyristoyl-[acyl carrier protein] dehydratase (EC 4.2.1.-)
10-methyl-3-hydroxy-undecanoyl-ACP <=> H2O + 10-methyl-trans-undec-2-enoyl-ACP (rxn05423; conditional)
  requires: (3R)-hydroxymyristoyl-[acyl carrier protein] dehydratase (EC 4.2.1.-)
12-methyl-3-hydroxy-tridecanoyl-ACP <=> H2O + 12-methyl-trans-tridec-2-enoyl-ACP (rxn05427; conditional)
  requires: (3R)-hydroxymyristoyl-[acyl carrier protein] dehydratase (EC 4.2.1.-)
14-methyl-3-hydroxy-pentadecanoyl-ACP <=> H2O + 14-methyl-trans-pentadec-2-enoyl-ACP (rxn05431; conditional)
  requires: (3R)-hydroxymyristoyl-[acyl carrier protein] dehydratase (EC 4.2.1.-)
3-Hydroxyoctodecanoyl-ACP <=> H2O + trans-Octodec-2-enoyl-ACP (rxn05462; conditional)
  requires: (3R)-hydroxymyristoyl-[acyl carrier protein] dehydratase (EC 4.2.1.-) OR (3-hydroxyacyl-[acyl-carrier-protein] dehydratase, FabZ form (EC 4.2.1.59) AND (3R)-hydroxymyristoyl-(acyl-carrier-protein) dehydratase)
Glycine [extracellular] + H+ [extracellular] <=> Glycine [cytosol] + H+ [cytosol] (rxn05582; conditional)
  requires: Choline-glycine betaine transporter OR D-serine/D-alanine/glycine transporter OR D-alanine glycine permease DagA OR Putative alanine/glycine transport protein
Succinate [extracellular] + H+ [extracellular] <=> Succinate [cytosol] + H+ [cytosol] (rxn05654; conditional)
  requires: TRAP-type C4-dicarboxylate transport system, periplasmic component OR Anaerobic C4-dicarboxylate transporter DcuB OR C4-dicarboxylate transport protein OR C4-dicarboxylate transporter DcuC (TC 2.A.61.1.1) OR Anaerobic C4-dicarboxylate transporter DcuA OR Succinate-acetate/proton symporter SatP OR Na+/H+-dicarboxylate symporter
H2O + FAD + H+ + D-Alanine <=> NH3 + Pyruvate + FADH2 (rxn08291; conditional)
  requires: D-amino acid dehydrogenase small subunit (EC 1.4.99.1)
H2O + Glycerophosphoglycerol => H+ + Glycerol-3-phosphate + Glycerol (rxn08669; conditional)
  requires: Glycerophosphoryl diester phosphodiesterase (EC 3.1.4.46) OR Glycerophosphoryl diester phosphodiesterase, periplasmic (EC 3.1.4.46)
Glycerol-3-phosphate + Dodecanoyl-ACP => ACP + 1-dodecanoyl-sn-glycerol 3-phosphate (rxn08546; conditional)
  requires: Phosphate:acyl-ACP acyltransferase PlsX OR (Acyl carrier protein AND Glycerol-3-phosphate acyltransferase (EC 2.3.1.15) AND Acyl-phosphate:glycerol-3-phosphate O-acyltransferase PlsY)
H+ [cytosol] + 2 Cytochrome c3+ [cytosol] + mql7 [cytosol] <=> 3 H+ [extracellular] + 2 Cytochrome c2+ [cytosol] + Menaquinone 7 [cytosol] (rxn10044; conditional)
  requires: Menaquinone-cytochrome c reductase, cytochrome B subunit AND Menaquinone-cytochrome C reductase iron-sulfur subunit AND Menaquinone-cytochrome C oxidoreductase, cytochrome C subunit
Undecaprenyl-diphospho-N-acetylmuramoyl--N-acetylglucosamine-L-ala-D-glu-meso-2-6-diaminopimeloyl-D-ala-D-ala + Peptidoglycan polymer (n-1 subunits) <=> Bactoprenyl diphosphate + Peptidoglycan polymer (n subunits) (rxn10199; conditional)
  requires: Multimodular transpeptidase-transglycosylase (EC 2.4.1.129) (EC 3.4.-.-)
2 Farnesyldiphosphate => 2 PPi + 2 H+ + Dehydrosqualene (rxn11684; conditional)
  requires: Dehydrosqualene synthase (EC 2.5.1.-)
O2 + 2-Octaprenyl-6-methoxyphenol => H2O + 2-Octaprenyl-6-methoxy-1,4-benzoquinone (rxn12224; conditional)
  requires: 2-octaprenyl-6-methoxyphenol hydroxylase (EC 1.14.13.-) OR Ubiquinone biosynthesis monooxgenase COQ6 (EC 1.14.13.-)
H2O [cytosol] + ATP [cytosol] + Putrescine [extracellular] => ADP [cytosol] + Phosphate [cytosol] + H+ [cytosol] + Putrescine [cytosol] (rxn05163; conditional)
  requires: Putrescine transport ATP-binding protein PotA (TC 3.A.1.11.1) AND Spermidine Putrescine ABC transporter permease component PotB (TC 3.A.1.11.1) AND Spermidine Putrescine ABC transporter permease component potC (TC_3.A.1.11.1) AND Putrescine transport ATP-binding protein potG (TC 3.A.1.11.2) AND Putrescine transport system permease protein potH (TC 3.A.1.11.2) AND Putrescine transport system permease protein potI (TC 3.A.1.11.2) AND ABC transporter, periplasmic spermidine putrescine-binding protein PotD (TC 3.A.1.11.1) AND Spermidine/putrescine import ABC transporter substrate-binding protein PotD (TC 3.A.1.11.1) AND Spermidine/putrescine import ABC transporter permease protein PotC (TC 3.A.1.11.1) AND Spermidine/putrescine import ABC transporter ATP-binding protein PotA (TC 3.A.1.11.1) AND Putrescine ABC transporter putrescine-binding protein PotF (TC 3.A.1.11.2) AND spermidine/putrescine ABC transporter permease protein AND Spermidine/putrescine import ABC transporter permease component PotB (TC 3.A.1.11.1) AND Spermidine/putrescine ABC transporter, ATP-binding protein AND Spermidine/putrescine import ABC transporter permease protein PotB (TC 3.A.1.11.1)
H2O [cytosol] + ATP [cytosol] + Spermidine [extracellular] => ADP [cytosol] + Phosphate [cytosol] + H+ [cytosol] + Spermidine [cytosol] (rxn05175; conditional)
  requires: Putrescine transport ATP-binding protein PotA (TC 3.A.1.11.1) AND Spermidine Putrescine ABC transporter permease component PotB (TC 3.A.1.11.1) AND Spermidine Putrescine ABC transporter permease component potC (TC_3.A.1.11.1) AND ABC transporter, periplasmic spermidine putrescine-binding protein PotD (TC 3.A.1.11.1) AND Spermidine/putrescine import ABC transporter permease component PotB (TC 3.A.1.11.1) AND Putrescine transport system permease protein potI (TC 3.A.1.11.2) AND Spermidine/putrescine import ABC transporter permease protein PotC (TC 3.A.1.11.1) AND spermidine/putrescine ABC transporter permease protein AND Spermidine/putrescine import ABC transporter ATP-binding protein PotA (TC 3.A.1.11.1) AND Spermidine/putrescine ABC transporter, ATP-binding protein AND Putrescine transport ATP-binding protein potG (TC 3.A.1.11.2) AND Spermidine/putrescine import ABC transporter substrate-binding protein PotD (TC 3.A.1.11.1) AND Putrescine transport system permease protein potH (TC 3.A.1.11.2) AND Spermidine/putrescine import ABC transporter permease protein PotB (TC 3.A.1.11.1)
H+ [extracellular] + HYXN [extracellular] <=> H+ [cytosol] + HYXN [cytosol] (rxn05201; conditional)
  requires: Guanine/hypoxanthine permease GhxQ OR Guanine/hypoxanthine permease GhxP OR Guanine/hypoxanthine permease PbuO OR Hypoxanthine/guanine permease PbuG OR Guanine-hypoxanthine permease
H2O [cytosol] + ATP [cytosol] + Cu2+ [cytosol] => ADP [cytosol] + Phosphate [cytosol] + Cu2+ [extracellular] + H+ [cytosol] (rxn05528; conditional)
  requires: Copper-translocating P-type ATPase (EC 3.6.3.4)
H2O [cytosol] + ATP [cytosol] + Cu2+ [extracellular] => ADP [cytosol] + Phosphate [cytosol] + Cu2+ [cytosol] + H+ [cytosol] (rxn10481; conditional)
  requires: Copper-translocating P-type ATPase (EC 3.6.3.4) AND Copper ABC transporter, permease component AND Copper ABC transporter, periplasmic substrate-binding component AND Copper ABC transporter, ATP-binding component
H2O [cytosol] + ATP [cytosol] + Fe+2 [extracellular] => ADP [cytosol] + Phosphate [cytosol] + H+ [cytosol] + Fe+2 [cytosol] (rxn05555; conditional)
  requires: Similar to ferrous iron transporter protein B AND Fe2+ ABC transporter, permease protein 2 AND Fe2+ ABC transporter, permease protein 1 AND Iron (II) and Manganese ABC transporter, ATP-binding component AND Fe2+ ABC transporter, substrate binding protein AND Fe2+ ABC transporter, ATP-binding subunit AND Iron (II) and Manganese ABC transporter, inner membrane component AND Ferrous iron transport protein B
H+ [extracellular] + Fumarate [extracellular] <=> H+ [cytosol] + Fumarate [cytosol] (rxn05561; conditional)
  requires: TRAP-type C4-dicarboxylate transport system, periplasmic component OR Anaerobic C4-dicarboxylate transporter DcuB OR C4-dicarboxylate transport protein OR C4-dicarboxylate transporter DcuC (TC 2.A.61.1.1) OR Anaerobic C4-dicarboxylate transporter DcuA OR Na+/H+-dicarboxylate symporter
H+ [extracellular] + BET [extracellular] <=> H+ [cytosol] + BET [cytosol] (rxn05579; conditional)
  requires: Choline-glycine betaine transporter OR Glycine betaine transporter OpuD OR L-Proline/Glycine betaine transporter ProP OR Betaine/carnitine/choline transporter (BCCT) family
H+ [extracellular] + K+ [cytosol] <=> H+ [cytosol] + K+ [extracellular] (rxn05596; conditional)
  requires: putative potassium ion/proton antiporter Kha1 OR Putative K+/H+ antiporter with a probable role in intracellular cation homeostasis
Glycerol-3-phosphate + Myristoyl-ACP => ACP + 1-tetradecanoyl-sn-glycerol 3-phosphate (rxn08547; conditional)
  requires: Glycerol-3-phosphate acyltransferase (EC 2.3.1.15) OR (Acyl-phosphate:glycerol-3-phosphate O-acyltransferase PlsY AND Phosphate:acyl-ACP acyltransferase PlsX)
Glycerol-3-phosphate + Myristoyl-CoA => CoA + 1-tetradecanoyl-sn-glycerol 3-phosphate (rxn10203; conditional)
  requires: Glycerol-3-phosphate acyltransferase (EC 2.3.1.15) OR (Acyl-phosphate:glycerol-3-phosphate O-acyltransferase PlsY AND Phosphate:acyl-ACP acyltransferase PlsX)
2 H+ + Glycerol-3-phosphate + Tetradecenoyl-ACP => ACP + 1-tetradec-7-enoyl-sn-glycerol 3-phosphate (rxn08548; conditional)
  requires: Glycerol-3-phosphate acyltransferase (EC 2.3.1.15) OR (Phosphate:acyl-ACP acyltransferase PlsX AND Acyl-phosphate:glycerol-3-phosphate O-acyltransferase PlsY AND Acyl carrier protein)
2 H+ + Glycerol-3-phosphate + Palmitoyl-ACP => ACP + 1-hexadecanoyl-sn-glycerol 3-phosphate (rxn08549; conditional)
  requires: Phosphate:acyl-ACP acyltransferase PlsX OR Acyl-phosphate:glycerol-3-phosphate O-acyltransferase PlsY OR Glycerol-3-phosphate acyltransferase (EC 2.3.1.15) OR Acyl carrier protein
2 H+ + Glycerol-3-phosphate + Hexadecenoyl-ACP => ACP + 1-hexadec-9-enoyl-sn-glycerol 3-phosphate (rxn08550; conditional)
  requires: Glycerol-3-phosphate acyltransferase (EC 2.3.1.15) OR (Acyl-phosphate:glycerol-3-phosphate O-acyltransferase PlsY AND Phosphate:acyl-ACP acyltransferase PlsX)
H+ + Glycerol-3-phosphate + Octadecanoyl-ACP => ACP + 1-octadecanoyl-sn-glycerol 3-phosphate (rxn08551; conditional)
  requires: Glycerol-3-phosphate acyltransferase (EC 2.3.1.15) OR (Acyl-phosphate:glycerol-3-phosphate O-acyltransferase PlsY AND Phosphate:acyl-ACP acyltransferase PlsX)
Glycerol-3-phosphate + strcoa => CoA + 1-octadecanoyl-sn-glycerol 3-phosphate (rxn10204; conditional)
  requires: Glycerol-3-phosphate acyltransferase (EC 2.3.1.15) OR (Acyl-phosphate:glycerol-3-phosphate O-acyltransferase PlsY AND Phosphate:acyl-ACP acyltransferase PlsX)
2 H+ + Glycerol-3-phosphate + Octadecenoyl-ACP => ACP + 1-octadec-11-enoyl-sn-glycerol 3-phosphate (rxn08552; conditional)
  requires: Glycerol-3-phosphate acyltransferase (EC 2.3.1.15) OR (Acyl-phosphate:glycerol-3-phosphate O-acyltransferase PlsY AND Phosphate:acyl-ACP acyltransferase PlsX)
0.5 O2 [cytosol] + 2.5 H+ [cytosol] + Ubiquinol-8 [cytosol] => H2O [cytosol] + 2.5 H+ [extracellular] + Ubiquinone-8 [cytosol] (rxn10113; conditional)
NADH [cytosol] + 4.5 H+ [cytosol] + Ubiquinone-8 [cytosol] <=> NAD [cytosol] + 3.5 H+ [extracellular] + Ubiquinol-8 [cytosol] (rxn10122; conditional)
  requires: NADH-quinone oxidoreductase subunit 15 (EC 1.6.99.5) AND NADH-quinone oxidoreductase chain F 2 (EC 1.6.99.5) AND NAD(P)H-quinone oxidoreductase chain I (EC 1.6.5.2) AND NADH-ubiquinone oxidoreductase chain M (EC 1.6.5.3) AND NAD(P)H-quinone oxidoreductase chain H (EC 1.6.5.2) AND NADH oxidase (EC 1.6.99.3) AND NAD(P)H-quinone oxidoreductase chain K (EC 1.6.5.2) AND NAD(P)H-quinone oxidoreductase chain 5 (EC 1.6.5.2) AND NADH-ubiquinone oxidoreductase chain H (EC 1.6.5.3) AND NAD(P)H-quinone oxidoreductase subunit 3 (EC 1.6.5.2) AND NADH-ubiquinone oxidoreductase chain K (EC 1.6.5.3) AND NADH ubiquinone oxidoreductase chain A (EC 1.6.5.3) AND NADH-ubiquinone oxidoreductase chain B (EC 1.6.5.3) AND NAD(P)H-quinone oxidoreductase chain J (EC 1.6.5.2) AND NADH-ubiquinone oxidoreductase chain G (EC 1.6.5.3) AND NADH-ubiquinone oxidoreductase chain F (EC 1.6.5.3) AND NADH-ubiquinone oxidoreductase chain I (EC 1.6.5.3) AND NADH-ubiquinone oxidoreductase chain D (EC 1.6.5.3) AND NADH-ubiquinone oxidoreductase chain C (EC 1.6.5.3) AND NADH-ubiquinone oxidoreductase chain E (EC 1.6.5.3) AND NADH-ubiquinone oxidoreductase chain J (EC 1.6.5.3) AND NADH-ubiquinone oxidoreductase chain N (EC 1.6.5.3) AND NADH-ubiquinone oxidoreductase chain L (EC 1.6.5.3)
H+ + Glycerol-3-phosphate + Palmitoyl-CoA => CoA + 1-hexadecanoyl-sn-glycerol 3-phosphate (rxn10202; conditional)
  requires: Glycerol-3-phosphate acyltransferase (EC 2.3.1.15) OR (Acyl-phosphate:glycerol-3-phosphate O-acyltransferase PlsY AND Phosphate:acyl-ACP acyltransferase PlsX)
Glycerol-3-phosphate + fa11coa => CoA + 1-isoheptadecanoyl-sn-glycerol 3-phosphate (rxn10205; conditional)
  requires: Glycerol-3-phosphate acyltransferase (EC 2.3.1.15) OR (Acyl-phosphate:glycerol-3-phosphate O-acyltransferase PlsY AND Phosphate:acyl-ACP acyltransferase PlsX)
Glycerol-3-phosphate + fa12coa => CoA + 1-anteisoheptadecanoyl-sn-glycerol 3-phosphate (rxn10206; conditional)
  requires: Glycerol-3-phosphate acyltransferase (EC 2.3.1.15) OR (Acyl-phosphate:glycerol-3-phosphate O-acyltransferase PlsY AND Phosphate:acyl-ACP acyltransferase PlsX)
Glycerol-3-phosphate + fa1coa => CoA + 1-isotetradecanoyl-sn-glycerol 3-phosphate (rxn10207; conditional)
  requires: Glycerol-3-phosphate acyltransferase (EC 2.3.1.15) OR (Acyl-phosphate:glycerol-3-phosphate O-acyltransferase PlsY AND Phosphate:acyl-ACP acyltransferase PlsX)
Glycerol-3-phosphate + fa3coa => CoA + 1-isopentadecanoyl-sn-glycerol 3-phosphate (rxn10208; conditional)
  requires: Glycerol-3-phosphate acyltransferase (EC 2.3.1.15) OR (Acyl-phosphate:glycerol-3-phosphate O-acyltransferase PlsY AND Phosphate:acyl-ACP acyltransferase PlsX)
Glycerol-3-phosphate + fa4coa => CoA + 1-anteisopentadecanoyl-sn-glycerol 3-phosphate (rxn10209; conditional)
  requires: Glycerol-3-phosphate acyltransferase (EC 2.3.1.15) OR (Acyl-phosphate:glycerol-3-phosphate O-acyltransferase PlsY AND Phosphate:acyl-ACP acyltransferase PlsX)
Glycerol-3-phosphate + fa6coa => CoA + 1-isohexadecanoyl-sn-glycerol 3-phosphate (rxn10210; conditional)
  requires: Glycerol-3-phosphate acyltransferase (EC 2.3.1.15) OR (Acyl-phosphate:glycerol-3-phosphate O-acyltransferase PlsY AND Phosphate:acyl-ACP acyltransferase PlsX)
Cytidine [extracellular] + Na+ [extracellular] <=> Cytidine [cytosol] + Na+ [cytosol] (rxn10857; conditional)
  requires: Probable pyrimidine nucleoside transport protein associated with pseudouridine catabolism
Thymidine [extracellular] + Na+ [extracellular] <=> Thymidine [cytosol] + Na+ [cytosol] (rxn10892; conditional)
  requires: Probable pyrimidine nucleoside transport protein associated with pseudouridine catabolism
Uridine [extracellular] + Na+ [extracellular] <=> Uridine [cytosol] + Na+ [cytosol] (rxn10895; conditional)
  requires: Probable pyrimidine nucleoside transport protein associated with pseudouridine catabolism

Name of this pathway: Clustering-based subsystems